ERV29 (SGD:S000003516)
GO-CAM causal activity model. Organism: Saccharomyces cerevisiae S288C.

Annotated activities:
- ERV29 has COPII receptor activity [PMID 11711675]
- ERV29 acts in endoplasmic reticulum to Golgi vesicle-mediated transport [PMID 11157978]
Other statements:
- ERV29 (located in COPII-coated ER to Golgi transport vesicle) [PMID 11157978]
- ERV29 (located in endoplasmic reticulum) [PMID 26928762]